MNXR109173: L-2-aminoadipate-6-semialdehyde:NADP+ 6-oxidoreductase

Reaction: Holo-Lys2 + L-2-Aminoadipate adenylate = alpha-Aminoadipoyl-S-acyl enzyme + AMP
Not balanced or not checked.
Compounds:
- Holo-Lys2 (MNXM163411; chebi:5743), H4S*, charge 0, SMILES [H]S[*]([H])([H])[H]
- L-2-Aminoadipate adenylate (MNXM735133; chebi:6163), C16H23N6O10P, charge 0, SMILES NC1=NC=NC2=C1N=CN2[C@@H]1O[C@H](COP(=O)(O)OC(=O)CCC[C@H](N)C(=O)O)[C@@H](O)[C@H]1O
- alpha-Aminoadipoyl-S-acyl enzyme (MNXM5612; chebi:10211), C6H10NO3S*, charge 0, SMILES [*]SC(=O)CCC[C@H](N)C(=O)O
- AMP (MNXM728294; chebi:456215), C10H12N5O7P, charge -2, SMILES NC1=NC=NC2=C1N=CN2[C@@H]1O[C@H](COP(=O)([O-])[O-])[C@@H](O)[C@H]1O
EC numbers: 1.2.1.31 (L-aminoadipate-semialdehyde dehydrogenase); 1.2.1.95 (L-2-aminoadipate reductase)

The same reaction in each source database:
- KEGG R04863 (L-2-aminoadipate-6-semialdehyde:NADP+ 6-oxidoreductase): L-2-Aminoadipate adenylate + Holo-Lys2 <=> alpha-Aminoadipoyl-S-acyl enzyme + AMP
- ModelSEED rxn06802 (L-2-Aminoadipate-6-semialdehyde:NAD(P)+ 6-oxidoreductase; R04863): alpha-Aminoadipoyl-C6-AMP + Holo-Lys2 = AMP + H+ + Aminoadip.-S
